ARVCF (Homo sapiens): relations recorded in Comparative Toxicogenomics Database
Pathway Commons computed the links between genes from records about chemicals. Many just mean that two genes share a chemical or a treatment in the cited papers.

ARVCF has its expression controlled by TGFB1 [PMID 30165855]; TP53 [PMID 19946333].
ARVCF is affected by 17beta-estradiol [PMID 22574217, 30165855]; 2,3,7,8-tetrachlorodibenzodioxine [PMID 19770486, 21296121]; FR900359 [PMID 37730182]; N(alpha)-methyl-L-tryptophan [PMID 31054353]; N-Nitrosopyrrolidine [PMID 32234424]; O-methyleugenol [PMID 32234424]; acrolein [PMID 32699268, 32845096]; acrylamide [PMID 32763439]; aflatoxin B1 [PMID 19770486, 21641981, 22100608]; alpha-pinene [PMID 32699268]; benzo[a]pyrene [PMID 19770486, 27901495, 32234424]; caffeine [PMID 35688186]; cisplatin [PMID 27392435]; fulvestrant [PMID 31601247]; hexadecanoic acid [PMID 28073184]; ozone [PMID 32699268, 32845096]; paracetamol [PMID 22230336, 29067470, 33387578]; propanal [PMID 26079696]; quercetin [PMID 15309432]; rotenone [PMID 29955902]; sodium arsenite [PMID 34032870]; sunitinib [PMID 31533062]; valproic acid [PMID 29154799]; volatile organic compound [PMID 32699268].